a guanosine in 18S rRNA + S-adenosyl-L-methionine = an N(7)-methylguanosine in 18S rRNA + S-adenosyl-L-homocysteine
Rhea reaction RHEA:54584

Participants:
- a guanosine in 18S rRNA: GENERIC:13937; reactive part GMP residue (CHEBI:74269)
- S-adenosyl-L-methionine [S-adenosyl-L-methionine zwitterion]: CHEBI:59789; formula C15H23N6O5S, charge 1; SMILES C[S+](CC[C@H]([NH3+])C(=O)[O-])C[C@H]1O[C@@H](n2cnc3c(N)ncnc32)[C@H](O)[C@@H]1O
- an N(7)-methylguanosine in 18S rRNA: GENERIC:13938; reactive part N(7)-methylguanosine 5'-phosphate residue (CHEBI:74480)
- S-adenosyl-L-homocysteine [S-adenosyl-L-homocysteine zwitterion]: CHEBI:57856; formula C14H20N6O5S, charge 0; SMILES Nc1ncnc2c1ncn2[C@@H]1O[C@H](CSCC[C@H]([NH3+])C(=O)[O-])[C@@H](O)[C@H]1O
Reaction SMILES (left to right): *O[C@H]1[C@@H](O)[C@H](N2C=NC3=C2N=C(N)NC3=O)O[C@@H]1COP(*)(=O)[O-].C[S+](CC[C@H]([NH3+])C(=O)[O-])C[C@H]1O[C@@H](N2C=NC3=C2N=CN=C3N)[C@H](O)[C@@H]1O>>*O[C@H]1[C@@H](O)[C@H](N2C=[N+](C)C3=C2N=C(N)NC3=O)O[C@@H]1COP(*)(=O)[O-].NC1=NC=NC2=C1N=CN2[C@@H]1O[C@H](CSCC[C@H]([NH3+])C(=O)[O-])[C@@H](O)[C@H]1O
Status: approved, chemically balanced.
Specific form of: a guanosine in RNA + S-adenosyl-L-methionine = an N(7)-methylguanosine in RNA + S-adenosyl-L-homocysteine (RHEA:60164)
General form of 1 reaction(s):
- guanosine(1575) in yeast 18S rRNA + S-adenosyl-L-methionine = N(7)-methylguanosine(1575) in yeast 18S rRNA + S-adenosyl-L-homocysteine (RHEA:43172)

Enzymes curated in Swiss-Prot (5 proteins, 5 organisms):
- Homo sapiens (Human): BUD23, 18S rRNA (guanine-N(7))-methyltransferase (O43709; experimental; PMID:25851604)
- Bos taurus (Bovine): BUD23, 18S rRNA (guanine-N(7))-methyltransferase (Q58DP0; by similarity)
- Dictyostelium discoideum (Social amoeba): DDB_G0269722, Probable 18S rRNA (guanine-N(7))-methyltransferase (Q55DA6; by similarity)
- Mus musculus (Mouse): Bud23, 18S rRNA (guanine-N(7))-methyltransferase (Q9CY21; by similarity)
- Schizosaccharomyces pombe (strain 972 / ATCC 24843) (Fission yeast): bud23, 18S rRNA (guanine-N(7))-methyltransferase bud23 (Q10162)

Literature: PMID:25851604
